Regulator: SOX12 (SRY-box transcription factor 12)
Species: Homo sapiens
Database: CollecTRI2
Regulator class: DNA-binding transcription factor
Content: signed links from curated resources and from text mining of abstracts (ExTRI2); counts in brackets are statements of an increase or a decrease

Activated targets (24):
- ASNS (asparagine synthetase (glutamine-hydrolyzing)): ExTRI2; PMID 30858360
- CCND1 (cyclin D1): ExTRI2; PMID 35619584, 27582508
- CDK2 (cyclin dependent kinase 2): ExTRI2; PMID 27582508
- CDK4 (cyclin dependent kinase 4): ExTRI2 (4 up, 0 down); PMID 28975985
- CTNNB1 (catenin beta 1): ExTRI2 (2 up, 1 down); PMID 31904384, 35875337, 27858992
- FGFBP1 (fibroblast growth factor binding protein 1): ExTRI2 (2 up, 0 down); PMID 25704764
- FOXP3 (forkhead box P3): ExTRI2; PMID 30190287
- GLS (glutaminase): ExTRI2; PMID 30858360
- GOT2 (glutamic-oxaloacetic transaminase 2): ExTRI2; PMID 30858360
- HES1 (hes family bHLH transcription factor 1): ExTRI2; PMID 34725550
- IGF1 (insulin like growth factor 1): ExTRI2; PMID 30922917
- IGF2BP1 (insulin like growth factor 2 mRNA binding protein 1): ExTRI2 (4 up, 0 down); PMID 28975985
- JAG1 (jagged canonical Notch ligand 1): ExTRI2 (3 up, 0 down); PMID 34725550
- JAK2 (Janus kinase 2): ExTRI2; PMID 33416144
- LGALS8 (galectin 8): ExTRI2; PMID 34745940
- MMP7 (matrix metallopeptidase 7): ExTRI2; PMID 30922917
- MMP9 (matrix metallopeptidase 9): ExTRI2; PMID 27582508, 35619584, 28979676
- PCNA (proliferating cell nuclear antigen): ExTRI2; PMID 35619584, 27582508, 28979676
- POU2F1 (POU class 2 homeobox 1): ExTRI2; PMID 35619584
- POU2F2 (POU class 2 homeobox 2): ExTRI2; PMID 35619584
- POU3F1 (POU class 3 homeobox 1): ExTRI2; PMID 35619584
- POU3F2 (POU class 3 homeobox 2): ExTRI2; PMID 35619584
- SNHG15 (small nucleolar RNA host gene 15): ExTRI2; PMID 35069980
- TWIST1 (twist family bHLH transcription factor 1): ExTRI2 (5 up, 1 down); PMID 28979676, 25704764, 27582508, 35875337

Repressed targets (4):
- CDH1 (cadherin 1): ExTRI2; PMID 35619584, 27582508, 28979676
- CASP9 (caspase 9): ExTRI2; PMID 35875337
- GATA3 (GATA binding protein 3): ExTRI2 (1 up, 1 down); PMID 32152552
- CASP3 (caspase 3): ExTRI2; PMID 35875337

Targets with no sign in the literature, given a positive sign by the database's default rules (5):
- TMPO-AS1 (TMPO antisense RNA 1): ExTRI2; PMID 33293866
- SNAI1 (snail family transcriptional repressor 1): ExTRI2; PMID 35619584
- HNF4A (hepatocyte nuclear factor 4 alpha): ExTRI2; PMID 31904384
- MMP2 (matrix metallopeptidase 2): ExTRI2; PMID 35619584
- DNMT3B (DNA methyltransferase 3 beta): ExTRI2; PMID 30601190
